MNXR164012: phosphorylated butenolide synthase

Reaction: a 7-methyl-3-oxooctanoyl-[acp] (MNXM1133924) + dihydroxyacetone phosphate (MNXM77) = a soluble [acyl-carrier protein] (MNXM740695) + 2-oxo-3-(phosphooxy)propyl 7-methyl-3-oxooctanoate (MNXM818442)
Mass and charge balanced.
EC numbers: 2.3.1.277 (phosphorylated butenolide synthase)

The same reaction in each source database:
- MetaCyc RXN-18639: a 7-methyl-3-oxooctanoyl-[acp] + glycerone phosphate => 2-oxo-3-(phosphooxy)propyl 7-methyl-3-oxooctanoate + a soluble [acyl-carrier protein]
